Pathway figure: p53 and metabolism: from mechanism to therapeutics
Paper: p53 and metabolism: from mechanism to therapeutics. Fernando M. Simabuco, et al. Oncotarget. 2018 May 4;9(34):23780-23823. PMC5955117, F6
Candidate Homo sapiens genes, from OCR of the figure and alias matching: MTOR, CXCR2, E2F1, TIGAR

Caption: Ionizing radiation (IR) induces p53, which increases ROS levels and induces apoptosis. TIGAR and NRF2 may prevent this activity. p53 induction by IR may also induce CXCR2, which induces phosphorylation of p38MAPK and senescence. Genotoxic drugs may have their activities modulated by NRF2, GSH, MDR1, JARID1B and the AKT/mTOR pathway, which is induced by IGF1R. Low drug concentration induces transient p53 expression and the target genes: p21, cyclin D1 and GADD45 that directs the cell to senescence, which can be inhibited by HSP90. Prolonged p53 expression induced by genotoxic drugs is involved in upregulation of E2F1, and the pro-apoptotic genes: TNFRSF10b (Killer-Dr5), TNFRSF6 (Fas-Apo) and PUMA.
